Type: protein
Organism: Homo sapiens

Curated causal relations that act on it:
CSNK1D (Casein kinase I isoform delta) up-regulates [this protein] by phosphorylation at Ser24 (QDLDEDVsQEDVPLV).
  Evidence (PMID 10684652; Homo sapiens, HEK-293 cell, kidney): Ser22 may be phosphorylated by a g-ck that recognizes an atypical substrate sequence or by a novel kinase. While prp1 secreted from salivary glands is fully phosphorylated at ser8 and 22

Regulated entity: PRH1
Identifier: P02810
Protein name: Salivary acidic proline-rich phosphoprotein 1/2